Organism: Mus musculus

Receptors in cell-cell communication lists:
Csf3r (Granulocyte colony-stimulating factor receptor): listed by Baccin 2020, Cain 2020, CellChatDB v2, CellTalkDB, ConnectomeDB2025, LIANA mouse consensus, NicheNet v1, OmniPath ligrecextra, Skelly 2018, Yuzwa 2016; [this ligand] signalling; secreted signaling; KEGG: mmu04060; inferred from the human pair; stimulation; Cytokine; secreted ligand; curators' verdict: not expressed; PMID 18393854, 10364174, 11091218, 16492764, 15676205, 23331499, 10537111
Csf1r (Macrophage colony-stimulating factor 1 receptor): listed by Baccin 2020, Cain 2020, CellTalkDB, Ding 2016, LIANA mouse consensus, NicheNet v1, OmniPath ligrecextra, Skelly 2018; Cytokine; secreted ligand; curators' verdict: not expressed; PMID 31173370
Csf2ra (Granulocyte-macrophage colony-stimulating factor receptor subunit alpha): listed by LIANA mouse consensus, NicheNet v1, OmniPath ligrecextra; predicted; stimulation; PMID 10572088, 23331499
Csf2rb (Cytokine receptor common subunit beta): listed by OmniPath ligrecextra; stimulation
Csf2rb2 (Interleukin-3 receptor class 2 subunit beta): listed by OmniPath ligrecextra; stimulation

Ligand: Csf3
Protein name: Granulocyte colony-stimulating factor